Pathway figure: Is P-Glycoprotein Functionally Expressed in the Limiting Membrane of Endolysosomes? A Biochemical and Ultrastructural Study in the Rat Liver
Paper: Is P-Glycoprotein Functionally Expressed in the Limiting Membrane of Endolysosomes? A Biochemical and Ultrastructural Study in the Rat Liver. Birthe Gericke, et al. Cells. 2022 May;11(9):1556. PMC9102269, F9
Candidate Homo sapiens genes, from OCR of the figure and alias matching: ABCB1, PGP, RAB11A, EEA1

Caption: Schematic illustration of synthesis, trafficking, recycling, and degradation of Pgp in a hepatocyte (based on Fu [] and Löscher and Gericke []). Additionally, major steps in the formation of endosomes and lysosomes are shown. Organelle markers are shown in yellow. In addition, passive drug diffusion into the cell and drug trapping of weak-base lipophilic agents (such as doxorubicin) by endolysosomes is illustrated. Please note that the lysosomal enzyme acid phosphatase also occurs in endosomes [,], which is not illustrated. At least in part, this enzyme is transported via a constitutive pathway from Golgi via the cell membrane to endosomes and endolysosomes [,], which is not illustrated either. A similar constitutive pathway also exists for LAMP-2 [,], so transport vesicles and endosomes may contain this membrane protein (not illustrated). The figure was created with BioRender.com (accessed on 7 April 2022).
